bromfenacoum
Rattus norvegicus, Comparative Toxicogenomics Database, MeSH C013418

Bromfenacoum results in increased expression of protein:
- 6430548M08Rikl, Aars1, Abat, Abca2, Abhd11, Abhd12, Acad9, Acadvl, Acly, Aco2, Agt, Aifm1, Akap9, Akr7a2, Aldh1l1, Aldh3a2, Aldh5a1, Aldh6a1, Aldh7a1, Angel2, Anxa3, Anxa7, Apoe, Arl6ip5, Atg16l1, Atic, Atp1a3, Atp2a2, Atp2c1, Atp5po, Atp6v0a1, Atp6v0d1, Atp6v1a, Atp6v1c1, Atp6v1d, Atp6v1e1, Atrx, Baiap2, Blmh, Bsg, C18ORF32, Cab39, Cacna2d1, Calb1, Calm1, Calr, Canx, Cat, Cbx3, Ccdc136, Ccdc22, Ccdc51, Cct3, Cct8, Cds2, Cndp2, Cnnm2, Cnot2, Cntn1, Cntn2, Cntnap1, Cops2, Cpne6, Cpt2, Cs, Ctnna3, Cul1, Cul4a, Cyb5r1, Cyc1, Ddx5, Dlat, Dlg4, Dnajb12, Dnajc11, Dpp8, Dpysl3, Drg2, Dst, Dusp3, Eef2, Eif3j, Elp2, Eno1, Ephb2, Eps15, Ergic1, Erlin2, Etfdh, Ewsr1, Fabp3, Fam169a, Farp1, Fdxr, Ferry3, Fh, Fis1, Frrs1l, Fxr1, Gad2, Gap43, Gclc, Gfm1, Gfus, Glod4, Glrx3, Gmps, Gnaz, Got1, Got2, Gpi, Gria4, Gsr, Gtf2f1, Gtf3c2, Hadha, Hapln1, Hars1, Hbb-b1, Hdac2, Hdgfl2, Hdgfl3, Hectd3, Hexb, Hgs, Hibch, Hk1, Hmga1, Hmgn2, Hnrnpd, Hnrnpk, Hnrnpu, Hnrnpul2, Hook3, Hp1bp3, Hprt1, Hpx, Hspa4l, Hspa9, Iars2, Idh1, Idh3a, Igbp1, Immt, Impact, Inpp4a, Ivd, Kif21a, Kif5c, Kifap3 (PMID 28903499)
- Klc1, Ldha, Ldhb, Lrp1, Lrpprc, Lrrc59, Lta4h, Lxn, Macf1, Maob, Map1b, Marcks, Mbd3, Mcu, Mdh2, Mipep, Mmut, Mog, Mpi, Mprip, Mtcl3, Mthfd1, Mtrr, Mtx1, Mtx2, Mtx3, Mybbp1a, Myh10, Myh14, Myh9, Naa15, Nap1l1, Napb, Ncoa5, Ndufa10, Ndufa12, Ndufb11, Ndufb8, Ndufs1, Ndufs3, Ndufs4, Nipsnap1, Nipsnap2, Nnt, Nolc1, Nomo1, Nos1, Npepps, Nsf, Nucks1, Nudc, Nup160, Nxf1, Oat, Ola1, Opa1, P4hb, Pacsin3, Padi2, Pars2, Patj, Pcyt2, Pdcd6ip, Pdia3, Pdk2, Pgam1, Pgm1, Pgm2l1, Pgp, Phb1, Phb2, Pick1, Pitpna, Pitrm1, Plcd1, Plcd3, Plcg1, Pls3, Plxnb1, Pmm1, Pmpca, Pmpcb, Pnn, Pnpla8, Ppa1, Ppa2, Ppm1h, Ppme1, Ppox, Ppp1r8, Ppp1r9a, Ppp3r1, Prelid3a, Prkcsh, Prxl2a, Psip1, Psmd1, Ptges2, Ptp4a1, Ptpmt1, Ptpn11, Pura, Rab7a, Rabl3, Ralbp1, Ran, Rars1, Rcc1, Rcn2, Reln, Rnh1, Rnps1, Rock1, Rock2, Rogdi, Rrbp1, Rtcb, Sacm1l, Samm50, Sarm1, Sars2, Scai, Sccpdh, Scrn1, Sdhb, Sema7a, Setd3, Sgsm1, Sh3gl2, Shmt2, Skp1, Slc12a2, Slc12a9, Slc1a3, Slc25a12, Slc25a25, Slc38a3, Slc4a10, Slc6a17, Slc8a2, Smchd1, Smg8, Snph, Sorcs2, Spock2, Spta1, Sri, St13, Stip1, Stxbp1 (PMID 28903499)
- Stxbp5l, Sucla2, Syt1, Syt2, Taf3, Taldo1, Tbc1d24, Tcerg1, Tdrkh, Thop1, Timm50, Tmx4, Tnr, Trap1, Trappc6b, Tsg101, Tst, Txnl1, Txnrd1, Txnrd2, Ube2k, Ugp2, Uqcrb, Uqcrc2, Usp4, Usp5, Vamp7, Vbp1, Vcan, Vdac1, Vdac2, Vps16, Vps50, Vps51, Vsnl1, Wars1, Yars1, Ywhae, Zc3h18, Zfp428, Zfp512, Zfyve1, Zranb2 (PMID 28903499)

Bromfenacoum results in decreased expression of protein:
- Aak1, Abi1, Ablim1, Ablim2, Actb, Actr1a, Acyp1, Acyp2, Add1, Adipor1, Adnp, Aftph, Agfg1, Ahcyl2, Ahnak, Aimp1, Akap1, Alcam, Anapc1, Ank3, Ankrd13d, Apbb1, Apc, Arfgap2, Arhgap21, Arhgef10, Atg9a, Atox1, Atp2b2, Atxn2, Atxn2l, Bag3, Bltp3a, Brk1, Bsn, Btbd8, C19h1orf198, Calb2, Camsap2, Camsap3, Carhsp1, Caskin1, Cast, Cavin1, Cbs, Ccar1, Ccdc91, Ccdc92, Cdc37l1, Cdc42ep1, Cdc42ep4, Cdkn1b, Cdkn2aip, Cdv3, Cep170b, Cfap418, Cfdp1, Chmp2b, Ckmt1, Clmn, Clpx, Cnbp, Cnn3, Cox5a, Cox5b, Cox6b1, Cpeb3, Cpsf6, Cpsf7, Crip2, Crkl, Crtc1, Csrp1, Ctnnd1, Ctnnd2, Cttn, Cttnbp2, Cwc15, Dbi, Dbnl, Ddx6, Dido1, Dlg1, Dnajc6, Dr1, Dynlrb1, Edf1, Eef1d, Eif1, Eif3g, Eif4b, Emd, Epb41l1, Epn2, Eps8l2, Ermn, Etl4, Fabp5, Fabp7, Fam107b, Fam131b, Washc2c, Fip1l1, Fkbp15, Fkbp1a, Fkbp2, Flot2, Gab1, Gas7, Gatad2b, Gfap, Glb1, Gldc, Golim4, Gprc5b, Grcc10, Grm4, H1f0, H4c8, Habp4, Hbs1l, Hcfc1, Hectd1, Hepacam, Hnrnpl, Homer3, Hspd1, Hspe1, Ik, Ina, Inpp5j, Irf2bp1, Isca2, Itpkb, Kazn, Kgd4, Kiaa1191, Lamb2, Larp1, Lasp1, Lemd3, Lgi1, Limch1, Lmna, Lmnb1, Lrrc40, Lsm14b, Lsm7, Luzp1, Map4 (PMID 28903499)
- Map6, Map6d1, Map7d2, Matr3, Mavs, Mcee, Mlc1, Mrps26, Mtss1, Mtss2, Mtus2, Mvp, Myh11, Naca, Napg, Naxd, Ncbp3, Nucleolin, Ndufv3, Nebl, Nedd4l, Nefh, Nefl, Nfib, Nhsl1, Nono, Nudt21, Nup153, Nup50, Nup98, Ophn1, Osbp2, Palm2akap2, Palm, Pcnp, Pcp2, Pcp4, Pdcd5, Pde4d, Pdlim5, Pds5a, Pfdn1, Pfdn6, Pfn2, Phactr2, Picalm, Pip5k1c, Pkp4, Poldip3, Polr2a, Ppp1r12a, Ppp1r12b, Prex1, Prkra, Psmc2, Psmc4, Psmd11, Psmd4, Psme3ip1, Pycr3, Pzp2, Rabep1, Rack1, Ranbp3, Rap1gap, Rapgef1, Raph1, Rbm12, Rbm14, Rbm17, Rbm8a, Rbsn, Rims2, Rpl12, Rpl13a, Rpl18, Rpl18a, Rpl24, Rpl3, Rpl34, Rpl4, Rpl5, Rpl7, Rpl8, Rplp0, Rps11, Rps16, Rps21, Rps23, Rps28, Rps2-ps6, Rps3, Rps4x, Rps8, Rps9, Rpsa, Rtn1, Rtn3, Rtn4, Rufy3, Scaf1, Sec16a, Selenom, Septin6, Serbp1, Sf3a1, Sf3b1, Sf3b2, Sf3b3, Sfpq, Sgip1, Sik3, Slain2, Slc32a1, Slc6a5, Sncb, Sod1, Specc1, Sphk2, Sptan1, Sptbn1, Srcin1, Srp68, Srrm2, Srsf1, Stam, Stmn2, Stx12, Sugp2, Syap1, Syn1, Synrg, Tanc1, Tbca, Timm13, Timm8b, Timm9, Tjp1, Tmem266, Tnik, Cnot12, Tnrc6b, Tom1l2, Tppp, Tsc22d1, Tufm, Txn1, Ubap2l, Ubxn1, Vapa (PMID 28903499)
- Vapb, Vasp, Vim, Vti1b, Vwa5a, Wasf1, Yap1, Zc2hc1a, Zdhhc5, Znrd2, Zyg11b, Zyx (PMID 28903499)

Bromfenacoum results in decreased activity of protein:
- Ggcx (PMID 28903499)

Effects on cell and tissue processes:
- bromfenacoum results in increased positive regulation of astrocyte activation, in Cerebellum, Astrocytes (PMID 28903499)
- bromfenacoum results in increased positive regulation of cell death, in Cerebellum, Astrocytes, Cells, Cultured (PMID 28903499)
- bromfenacoum results in increased positive regulation of microglial cell activation, in Cerebellum, Astrocytes (PMID 28903499)
- bromfenacoum results in increased positive regulation of neuron death, in Cerebellum, Neurons, Cells, Cultured (PMID 28903499)
